MNXR95355: Acyl-CoA: diacylglycerol acyltransferase (18:4(5Z,9Z,12Z,15Z))

Reaction: 1,2-Diacyl-sn-glycerol (1-(9Z)-octadecenoyl,2-(11Z)-octadecenoyl, 18:1(9Z)/18:1(11Z)) + Coniferonyl-coa = Triacylglycerol (18:1(9Z)/18:1(11Z)/18:4(5Z,9Z,12Z,15Z)) + CoA
Not balanced or not checked.

The same reaction in each source database:
- BiGG ACOADAGAT1819Z18111Z1845Z9Z12Z15Z (Acyl-CoA: diacylglycerol acyltransferase (18:4(5Z,9Z,12Z,15Z))): Coenzyme A + Triacylglycerol (18:1(9Z)/18:1(11Z)/18:4(5Z,9Z,12Z,15Z)) = 1,2-Diacyl-sn-glycerol (1-(9Z)-octadecenoyl,2-(11Z)-octadecenoyl, 18:1(9Z)/18:1(11Z)) + Coniferonyl-coa
- ModelSEED rxn34834 (acyl-CoA: diacylglycerol acyltransferase (18:4(5Z,9Z,12Z,15Z)); R_ACOADAGAT1819Z18111Z1845Z9Z12Z15Z): 1,2-Diacyl-sn-glycerol (1-(9Z)-octadecenoyl,2-(11Z)-octadecenoyl, 18:1(9Z)/18:1(11Z)) + coniferonyl-coa = CoA + Triacylglycerol (18:1(9Z)/18:1(11Z)/18:4(5Z,9Z,12Z,15Z))
